Reaction: (R)-S-lactoylglutathione (MNXM1093274) + H2O (WATER) = (R)-lactate (MNXM1371362) + H(+) (MNXM1) + glutathione (MNXM490899)
Mass and charge balanced.
Compounds:
- (R)-S-lactoylglutathione (MNXM1093274; chebi:57474), C13H20N3O8S, charge -1, SMILES C[C@@H](O)C(=O)SC[C@H](NC(=O)CC[C@H]([NH3+])C(=O)[O-])C(=O)NCC(=O)[O-]
- H2O (WATER; mnx:WATER), H2O, charge 0, SMILES [H]O[H]
- (R)-lactate (MNXM1371362; chebi:16004), C3H5O3, charge -1, SMILES C[C@@H](O)C(=O)[O-]
- H(+) (MNXM1; mnx:PROTON), H, charge 1, SMILES [H+]
- glutathione (MNXM490899; chebi:57925), C10H16N3O6S, charge -1, SMILES [NH3+][C@@H](CCC(=O)N[C@@H](CS)C(=O)NCC(=O)[O-])C(=O)[O-]

The same reaction in each source database:
- BiGG: Reduced glutathione + H+ + D-Lactate = H2O H2O + (R)-S-Lactoylglutathione
- KEGG: (R)-S-Lactoylglutathione + H2O <=> Glutathione + (R)-Lactate
- MetaCyc: (R)-S-lactoylglutathione + H2O => H+ + glutathione + (R)-lactate
- Rhea: (R)-S-lactoylglutathione + H2O = (R)-lactate + glutathione + H(+)
- SABIO-RK: H2O + (R)-S-Lactoylglutathione = Reduced glutathione + D-Lactate
- SABIO-RK: H2O + S-Lactoylglutathione = Reduced glutathione + Lactate
- ModelSEED: H2O + (R)-S-Lactoylglutathione = GSH + H+ + D-Lactate
- VMH: Water + (R)-S-lactoylglutathionate(1-) => h + Reduced glutathione + D-lactate
- VMH: Water + (R)-S-lactoylglutathionate(1-) => h + D-lactate + Reduced glutathione

Names: Hydroxyacylglutathione hydrolase; Hydroxyacylglutathionehydrolase(apicoplast); Hydroxyacylglutathione hydrolase mitochondrial; (R)-S-lactoylglutathione hydrolase; (R)-S-Lactoylglutathione hydrolase; Glyoxalase II; R01736; hydroxyacylglutathione hydrolase; hydroxyacylglutathione hydrolase, mitochondrial; GLYOXm; GLYOXII-RXN.d; S-formylglutathione hydrolase
EC numbers: 3.1.2.12 (S-formylglutathione hydrolase); 3.1.2.6 (hydroxyacylglutathione hydrolase)
Source identifiers: BiGG GLYOX, BiGG GLYOXc, BiGG GLYOXm, KEGG R01736, MetaCyc GLYOXII-RXN, Rhea 25245, SABIO-RK 283, SABIO-RK 9752, ModelSEED rxn01274, ModelSEED rxn30389, ModelSEED rxn33079, VMH GLYOX, VMH GLYOXm
MetaNetX MNXR100353
